Antigens, Bacterial (part 3 of 3)
Mus musculus, Comparative Toxicogenomics Database, MeSH D000942

- MYD88 gene mutant form affects the reaction [[Antigens, Bacterial co-treated with Ovalbumin] results in decreased expression of MS4A1 mRNA] (PMID 29067999)
- [Antigens, Bacterial co-treated with Ovalbumin] results in increased expression of MSR1 mRNA (PMID 29067999)
- MYD88 gene mutant form affects the reaction [[Antigens, Bacterial co-treated with Ovalbumin] results in increased expression of MSR1 mRNA] (PMID 29067999)
- [Antigens, Bacterial co-treated with Ovalbumin] results in increased expression of MX1 mRNA (PMID 29067999)
- MYD88 gene mutant form affects the reaction [[Antigens, Bacterial co-treated with Ovalbumin] results in increased expression of MX1 mRNA] (PMID 29067999)
- [Antigens, Bacterial co-treated with Ovalbumin] results in increased expression of MYD88 mRNA (PMID 29067999)
- MYD88 gene mutant form affects the reaction [[Antigens, Bacterial co-treated with Ovalbumin] results in decreased expression of NOX4 mRNA] (PMID 29067999)
- MYD88 gene mutant form affects the reaction [[Antigens, Bacterial co-treated with Ovalbumin] results in decreased expression of NPC1 mRNA] (PMID 29067999)
- MYD88 gene mutant form affects the reaction [[Antigens, Bacterial co-treated with Ovalbumin] results in decreased expression of PAX5 mRNA] (PMID 29067999)
- MYD88 gene mutant form affects the reaction [[Antigens, Bacterial co-treated with Ovalbumin] results in decreased expression of PRIM1 mRNA] (PMID 29067999)
- MYD88 gene mutant form affects the reaction [[Antigens, Bacterial co-treated with Ovalbumin] results in decreased expression of TGFB3 mRNA] (PMID 29067999)
- MYD88 gene mutant form affects the reaction [[Antigens, Bacterial co-treated with Ovalbumin] results in decreased expression of TNFRSF13B mRNA] (PMID 29067999)
- MYD88 gene mutant form affects the reaction [[Antigens, Bacterial co-treated with Ovalbumin] results in decreased expression of TNFSF10 mRNA] (PMID 29067999)
- MYD88 gene mutant form affects the reaction [[Antigens, Bacterial co-treated with Ovalbumin] results in decreased expression of TNFSF12 mRNA] (PMID 29067999)
- MYD88 gene mutant form affects the reaction [[Antigens, Bacterial co-treated with Ovalbumin] results in decreased expression of TRAF5 mRNA] (PMID 29067999)
- MYD88 gene mutant form affects the reaction [[Antigens, Bacterial co-treated with Ovalbumin] results in decreased expression of XCR1 mRNA] (PMID 29067999)
- MYD88 gene mutant form affects the reaction [[Antigens, Bacterial co-treated with Ovalbumin] results in increased expression of MYD88 mRNA] (PMID 29067999, 29067999)
- MYD88 gene mutant form affects the reaction [[Antigens, Bacterial co-treated with Ovalbumin] results in increased expression of NCF4 mRNA] (PMID 29067999)
- MYD88 gene mutant form affects the reaction [[Antigens, Bacterial co-treated with Ovalbumin] results in increased expression of NFIL3 mRNA] (PMID 29067999)
- MYD88 gene mutant form affects the reaction [[Antigens, Bacterial co-treated with Ovalbumin] results in increased expression of NFKB1 mRNA] (PMID 29067999)
- MYD88 gene mutant form affects the reaction [[Antigens, Bacterial co-treated with Ovalbumin] results in increased expression of NFKB2 mRNA] (PMID 29067999)
- MYD88 gene mutant form affects the reaction [[Antigens, Bacterial co-treated with Ovalbumin] results in increased expression of NFKBIA mRNA] (PMID 29067999)
- MYD88 gene mutant form affects the reaction [[Antigens, Bacterial co-treated with Ovalbumin] results in increased expression of NFKBIZ mRNA] (PMID 29067999)
- MYD88 gene mutant form affects the reaction [[Antigens, Bacterial co-treated with Ovalbumin] results in increased expression of NOD2 mRNA] (PMID 29067999)
- MYD88 gene mutant form affects the reaction [[Antigens, Bacterial co-treated with Ovalbumin] results in increased expression of NOTCH2 mRNA] (PMID 29067999)
- MYD88 gene mutant form affects the reaction [[Antigens, Bacterial co-treated with Ovalbumin] results in increased expression of NT5E mRNA] (PMID 29067999)
- MYD88 gene mutant form affects the reaction [[Antigens, Bacterial co-treated with Ovalbumin] results in increased expression of PIGR mRNA] (PMID 29067999)
- MYD88 gene mutant form affects the reaction [[Antigens, Bacterial co-treated with Ovalbumin] results in increased expression of PLAUR mRNA] (PMID 29067999)
- MYD88 gene mutant form affects the reaction [[Antigens, Bacterial co-treated with Ovalbumin] results in increased expression of POLR1B mRNA] (PMID 29067999)
- MYD88 gene mutant form affects the reaction [[Antigens, Bacterial co-treated with Ovalbumin] results in increased expression of POLR1G mRNA] (PMID 29067999)
- MYD88 gene mutant form affects the reaction [[Antigens, Bacterial co-treated with Ovalbumin] results in increased expression of PPBP mRNA] (PMID 29067999)
- MYD88 gene mutant form affects the reaction [[Antigens, Bacterial co-treated with Ovalbumin] results in increased expression of PTAFR mRNA] (PMID 29067999)
- MYD88 gene mutant form affects the reaction [[Antigens, Bacterial co-treated with Ovalbumin] results in increased expression of PTGER4 mRNA] (PMID 29067999)
- MYD88 gene mutant form affects the reaction [[Antigens, Bacterial co-treated with Ovalbumin] results in increased expression of PTGS2 mRNA] (PMID 29067999)
- MYD88 gene mutant form affects the reaction [[Antigens, Bacterial co-treated with Ovalbumin] results in increased expression of PTPN22 mRNA] (PMID 29067999)
- MYD88 gene mutant form affects the reaction [[Antigens, Bacterial co-treated with Ovalbumin] results in increased expression of PTPN2 mRNA] (PMID 29067999)
- MYD88 gene mutant form affects the reaction [[Antigens, Bacterial co-treated with Ovalbumin] results in increased expression of PTPRC mRNA] (PMID 29067999)
- MYD88 gene mutant form affects the reaction [[Antigens, Bacterial co-treated with Ovalbumin] results in increased expression of RELA mRNA] (PMID 29067999)
- MYD88 gene mutant form affects the reaction [[Antigens, Bacterial co-treated with Ovalbumin] results in increased expression of RELB mRNA] (PMID 29067999)
- MYD88 gene mutant form affects the reaction [[Antigens, Bacterial co-treated with Ovalbumin] results in increased expression of S100A8 mRNA] (PMID 29067999)
- MYD88 gene mutant form affects the reaction [[Antigens, Bacterial co-treated with Ovalbumin] results in increased expression of S100A9 mRNA] (PMID 29067999)
- MYD88 gene mutant form affects the reaction [[Antigens, Bacterial co-treated with Ovalbumin] results in increased expression of SELE mRNA] (PMID 29067999)
- MYD88 gene mutant form affects the reaction [[Antigens, Bacterial co-treated with Ovalbumin] results in increased expression of SELL mRNA] (PMID 29067999)
- MYD88 gene mutant form affects the reaction [[Antigens, Bacterial co-treated with Ovalbumin] results in increased expression of SMAD3 mRNA] (PMID 29067999)
- MYD88 gene mutant form affects the reaction [[Antigens, Bacterial co-treated with Ovalbumin] results in increased expression of SOCS3 mRNA] (PMID 29067999)
- MYD88 gene mutant form affects the reaction [[Antigens, Bacterial co-treated with Ovalbumin] results in increased expression of STAT2 mRNA] (PMID 29067999)
- MYD88 gene mutant form affects the reaction [[Antigens, Bacterial co-treated with Ovalbumin] results in increased expression of STAT3 mRNA] (PMID 29067999)
- MYD88 gene mutant form affects the reaction [[Antigens, Bacterial co-treated with Ovalbumin] results in increased expression of STAT5A mRNA] (PMID 29067999)
- MYD88 gene mutant form affects the reaction [[Antigens, Bacterial co-treated with Ovalbumin] results in increased expression of STING1 mRNA] (PMID 29067999)
- MYD88 gene mutant form affects the reaction [[Antigens, Bacterial co-treated with Ovalbumin] results in increased expression of SYK mRNA] (PMID 29067999)
- MYD88 gene mutant form affects the reaction [[Antigens, Bacterial co-treated with Ovalbumin] results in increased expression of TAGAP mRNA] (PMID 29067999)
- MYD88 gene mutant form affects the reaction [[Antigens, Bacterial co-treated with Ovalbumin] results in increased expression of TBK1 mRNA] (PMID 29067999)
- MYD88 gene mutant form affects the reaction [[Antigens, Bacterial co-treated with Ovalbumin] results in increased expression of TBX21 mRNA] (PMID 29067999)
- MYD88 gene mutant form affects the reaction [[Antigens, Bacterial co-treated with Ovalbumin] results in increased expression of TGFBI mRNA] (PMID 29067999)
- MYD88 gene mutant form affects the reaction [[Antigens, Bacterial co-treated with Ovalbumin] results in increased expression of TGFBR2 mRNA] (PMID 29067999)
- MYD88 gene mutant form affects the reaction [[Antigens, Bacterial co-treated with Ovalbumin] results in increased expression of TIRAP mRNA] (PMID 29067999)
- MYD88 gene mutant form affects the reaction [[Antigens, Bacterial co-treated with Ovalbumin] results in increased expression of TLR2 mRNA] (PMID 29067999)
- MYD88 gene mutant form affects the reaction [[Antigens, Bacterial co-treated with Ovalbumin] results in increased expression of TNFAIP3 mRNA] (PMID 29067999)
- MYD88 gene mutant form affects the reaction [[Antigens, Bacterial co-treated with Ovalbumin] results in increased expression of TNFAIP6 mRNA] (PMID 29067999)
- MYD88 gene mutant form affects the reaction [[Antigens, Bacterial co-treated with Ovalbumin] results in increased expression of TNFRSF11A mRNA] (PMID 29067999)
- MYD88 gene mutant form affects the reaction [[Antigens, Bacterial co-treated with Ovalbumin] results in increased expression of TNFRSF1B mRNA] (PMID 29067999)
- MYD88 gene mutant form affects the reaction [[Antigens, Bacterial co-treated with Ovalbumin] results in increased expression of TNFRSF4 mRNA] (PMID 29067999)
- MYD88 gene mutant form affects the reaction [[Antigens, Bacterial co-treated with Ovalbumin] results in increased expression of TNFRSF9 mRNA] (PMID 29067999)
- MYD88 gene mutant form affects the reaction [[Antigens, Bacterial co-treated with Ovalbumin] results in increased expression of TNFSF14 mRNA] (PMID 29067999)
- MYD88 gene mutant form affects the reaction [[Antigens, Bacterial co-treated with Ovalbumin] results in increased expression of TNFSF15 mRNA] (PMID 29067999)
- MYD88 gene mutant form affects the reaction [[Antigens, Bacterial co-treated with Ovalbumin] results in increased expression of TRAF3 mRNA] (PMID 29067999)
- MYD88 gene mutant form affects the reaction [[Antigens, Bacterial co-treated with Ovalbumin] results in increased expression of TRAF6 mRNA] (PMID 29067999)
- MYD88 gene mutant form affects the reaction [[Antigens, Bacterial co-treated with Ovalbumin] results in increased expression of TREM1 mRNA] (PMID 29067999)
- MYD88 gene mutant form affects the reaction [[Antigens, Bacterial co-treated with Ovalbumin] results in increased expression of TYROBP mRNA] (PMID 29067999)
- MYD88 gene mutant form affects the reaction [[Antigens, Bacterial co-treated with Ovalbumin] results in increased expression of VCAM1 mRNA] (PMID 29067999)
- MYD88 gene mutant form affects the reaction [[Antigens, Bacterial co-treated with Ovalbumin] results in increased expression of XBP1 mRNA] (PMID 29067999)
- [MYD88 gene mutant form affects the susceptibility to [Antigens, Bacterial co-treated with Ovalbumin]] which affects the expression of NOD2 mRNA (PMID 29067999)
- [MYD88 gene mutant form affects the susceptibility to [Antigens, Bacterial co-treated with Ovalbumin]] which affects the expression of PDCD1LG2 mRNA (PMID 29067999)
- [MYD88 gene mutant form affects the susceptibility to [Antigens, Bacterial co-treated with Ovalbumin]] which affects the expression of PDCD1 mRNA (PMID 29067999)
- [MYD88 gene mutant form affects the susceptibility to [Antigens, Bacterial co-treated with Ovalbumin]] which affects the expression of PDGFB mRNA (PMID 29067999)
- [MYD88 gene mutant form affects the susceptibility to [Antigens, Bacterial co-treated with Ovalbumin]] which affects the expression of PECAM1 mRNA (PMID 29067999)
- [MYD88 gene mutant form affects the susceptibility to [Antigens, Bacterial co-treated with Ovalbumin]] which affects the expression of PLAU mRNA (PMID 29067999)
- [MYD88 gene mutant form affects the susceptibility to [Antigens, Bacterial co-treated with Ovalbumin]] which affects the expression of PML mRNA (PMID 29067999)
- [MYD88 gene mutant form affects the susceptibility to [Antigens, Bacterial co-treated with Ovalbumin]] which affects the expression of POU2F2 mRNA (PMID 29067999)
- [MYD88 gene mutant form affects the susceptibility to [Antigens, Bacterial co-treated with Ovalbumin]] which affects the expression of PRDM1 mRNA (PMID 29067999)
- [MYD88 gene mutant form affects the susceptibility to [Antigens, Bacterial co-treated with Ovalbumin]] which affects the expression of PSMB10 mRNA (PMID 29067999)
- [MYD88 gene mutant form affects the susceptibility to [Antigens, Bacterial co-treated with Ovalbumin]] which affects the expression of PSMB9 mRNA (PMID 29067999)
- [MYD88 gene mutant form affects the susceptibility to [Antigens, Bacterial co-treated with Ovalbumin]] which affects the expression of RIGI mRNA (PMID 29067999)
- [MYD88 gene mutant form affects the susceptibility to [Antigens, Bacterial co-treated with Ovalbumin]] which affects the expression of RUNX1 mRNA (PMID 29067999)
- [MYD88 gene mutant form affects the susceptibility to [Antigens, Bacterial co-treated with Ovalbumin]] which affects the expression of SERPING1 mRNA (PMID 29067999)
- [MYD88 gene mutant form affects the susceptibility to [Antigens, Bacterial co-treated with Ovalbumin]] which affects the expression of SKI mRNA (PMID 29067999)
- [MYD88 gene mutant form affects the susceptibility to [Antigens, Bacterial co-treated with Ovalbumin]] which affects the expression of SPN mRNA (PMID 29067999)
- [MYD88 gene mutant form affects the susceptibility to [Antigens, Bacterial co-treated with Ovalbumin]] which affects the expression of STAT1 mRNA (PMID 29067999)
- [MYD88 gene mutant form affects the susceptibility to [Antigens, Bacterial co-treated with Ovalbumin]] which affects the expression of TFRC mRNA (PMID 29067999)
- [MYD88 gene mutant form affects the susceptibility to [Antigens, Bacterial co-treated with Ovalbumin]] which affects the expression of TGFB2 mRNA (PMID 29067999)
- [MYD88 gene mutant form affects the susceptibility to [Antigens, Bacterial co-treated with Ovalbumin]] which affects the expression of TGFBR1 mRNA (PMID 29067999)
- [MYD88 gene mutant form affects the susceptibility to [Antigens, Bacterial co-treated with Ovalbumin]] which affects the expression of TLR1 mRNA (PMID 29067999)
- [MYD88 gene mutant form affects the susceptibility to [Antigens, Bacterial co-treated with Ovalbumin]] which affects the expression of TLR3 mRNA (PMID 29067999)
- [MYD88 gene mutant form affects the susceptibility to [Antigens, Bacterial co-treated with Ovalbumin]] which affects the expression of TLR4 mRNA (PMID 29067999)
- [MYD88 gene mutant form affects the susceptibility to [Antigens, Bacterial co-treated with Ovalbumin]] which affects the expression of TLR5 mRNA (PMID 29067999)
- [MYD88 gene mutant form affects the susceptibility to [Antigens, Bacterial co-treated with Ovalbumin]] which affects the expression of TLR8 mRNA (PMID 29067999)
- [MYD88 gene mutant form affects the susceptibility to [Antigens, Bacterial co-treated with Ovalbumin]] which affects the expression of TLR9 mRNA (PMID 29067999)
- [MYD88 gene mutant form affects the susceptibility to [Antigens, Bacterial co-treated with Ovalbumin]] which affects the expression of TNFRSF13C mRNA (PMID 29067999)
- [MYD88 gene mutant form affects the susceptibility to [Antigens, Bacterial co-treated with Ovalbumin]] which affects the expression of TNFSF13B mRNA (PMID 29067999)
- [MYD88 gene mutant form affects the susceptibility to [Antigens, Bacterial co-treated with Ovalbumin]] which affects the expression of TRAF1 mRNA (PMID 29067999)
- [MYD88 gene mutant form affects the susceptibility to [Antigens, Bacterial co-treated with Ovalbumin]] which affects the expression of TYK2 mRNA (PMID 29067999)
- [MYD88 gene mutant form affects the susceptibility to [Antigens, Bacterial co-treated with Ovalbumin]] which affects the expression of XCL1 mRNA (PMID 29067999)
- [MYD88 gene mutant form affects the susceptibility to [Antigens, Bacterial co-treated with Ovalbumin]] which results in decreased expression of S100A9 mRNA (PMID 29067999)
- [MYD88 gene mutant form affects the susceptibility to [Antigens, Bacterial co-treated with Ovalbumin]] which results in decreased expression of SLAMF1 mRNA (PMID 29067999)
- MYD88 gene mutant form inhibits the reaction [[Antigens, Bacterial co-treated with Ovalbumin] results in increased expression of TNF mRNA] (PMID 29067999)
- MYD88 gene mutant form inhibits the reaction [[Antigens, Bacterial co-treated with Ovalbumin] results in increased expression of TSLP mRNA] (PMID 29067999)
- [Antigens, Bacterial co-treated with Ovalbumin] results in increased expression of NCF4 mRNA (PMID 29067999)
- [Antigens, Bacterial co-treated with Ovalbumin] results in increased expression of NFIL3 mRNA (PMID 29067999)
- [Antigens, Bacterial co-treated with Ovalbumin] results in increased expression of NFKB1 mRNA (PMID 29067999)
- [Antigens, Bacterial co-treated with Ovalbumin] results in increased expression of NFKB2 mRNA (PMID 29067999)
- [Antigens, Bacterial co-treated with Ovalbumin] results in increased expression of NFKBIA mRNA (PMID 29067999)
- [Antigens, Bacterial co-treated with Ovalbumin] results in increased expression of NFKBIZ mRNA (PMID 29067999)
- [Antigens, Bacterial co-treated with Ovalbumin] results in increased expression of NOD2 mRNA (PMID 29067999)
- [Antigens, Bacterial co-treated with Ovalbumin] results in increased expression of NOTCH1 mRNA (PMID 29067999)
- [Antigens, Bacterial co-treated with Ovalbumin] results in increased expression of NOTCH2 mRNA (PMID 29067999)
- [Antigens, Bacterial co-treated with Ovalbumin] results in decreased expression of NOX4 mRNA (PMID 29067999)
- [Antigens, Bacterial co-treated with Ovalbumin] results in decreased expression of NPC1 mRNA (PMID 29067999)
- [Antigens, Bacterial co-treated with Ovalbumin] results in increased expression of NT5E mRNA (PMID 29067999)
- [Antigens, Bacterial co-treated with Ovalbumin] results in decreased expression of PAX5 mRNA (PMID 29067999)
- [Antigens, Bacterial co-treated with Ovalbumin] results in increased expression of PIGR mRNA (PMID 29067999)
- [Antigens, Bacterial co-treated with Ovalbumin] results in increased expression of PLAUR mRNA (PMID 29067999)
- [Antigens, Bacterial co-treated with Ovalbumin] results in increased expression of POLR1B mRNA (PMID 29067999)
- [Antigens, Bacterial co-treated with Ovalbumin] results in increased expression of POLR1G mRNA (PMID 29067999)
- [Antigens, Bacterial co-treated with Ovalbumin] results in increased expression of PPBP mRNA (PMID 29067999)
- [Antigens, Bacterial co-treated with Ovalbumin] results in decreased expression of PRIM1 mRNA (PMID 29067999)
- [Antigens, Bacterial co-treated with Ovalbumin] results in increased expression of PRKCD mRNA (PMID 29067999)
- [Antigens, Bacterial co-treated with Ovalbumin] results in increased expression of PTAFR mRNA (PMID 29067999)
- [Antigens, Bacterial co-treated with Ovalbumin] results in decreased expression of PTGDR2 mRNA (PMID 29067999)
- [Antigens, Bacterial co-treated with Ovalbumin] results in increased expression of PTGER4 mRNA (PMID 29067999)
- [Antigens, Bacterial co-treated with Ovalbumin] results in increased expression of PTGS2 mRNA (PMID 29067999)
- [Antigens, Bacterial co-treated with Ovalbumin] results in increased expression of PTPN2 mRNA (PMID 29067999)
- [Antigens, Bacterial co-treated with Ovalbumin] results in increased expression of PTPN22 mRNA (PMID 29067999)
- [Antigens, Bacterial co-treated with Ovalbumin] results in increased expression of PTPRC mRNA (PMID 29067999)
- [Antigens, Bacterial co-treated with Ovalbumin] results in increased expression of RELA mRNA (PMID 29067999)
- [Antigens, Bacterial co-treated with Ovalbumin] results in increased expression of RELB mRNA (PMID 29067999)
- [Antigens, Bacterial co-treated with Ovalbumin] results in increased expression of S100A8 mRNA (PMID 29067999)
- [Antigens, Bacterial co-treated with Ovalbumin] results in increased expression of S100A9 mRNA (PMID 29067999)
- [Antigens, Bacterial co-treated with Ovalbumin] results in increased expression of SELE mRNA (PMID 29067999)
- [Antigens, Bacterial co-treated with Ovalbumin] results in increased expression of SELL mRNA (PMID 29067999)
- [Antigens, Bacterial co-treated with Ovalbumin] results in increased expression of SELPLG mRNA (PMID 29067999)
- [Antigens, Bacterial co-treated with Ovalbumin] results in decreased expression of SIGIRR mRNA (PMID 29067999)
- [Antigens, Bacterial co-treated with Ovalbumin] results in increased expression of SMAD3 mRNA (PMID 29067999)
- [Antigens, Bacterial co-treated with Ovalbumin] results in increased expression of SOCS1 mRNA (PMID 29067999)
- [Antigens, Bacterial co-treated with Ovalbumin] results in increased expression of SOCS3 mRNA (PMID 29067999)
- [Antigens, Bacterial co-treated with Ovalbumin] results in increased expression of STAT2 mRNA (PMID 29067999)
- [Antigens, Bacterial co-treated with Ovalbumin] results in increased expression of STAT3 mRNA (PMID 29067999)
- [Antigens, Bacterial co-treated with Ovalbumin] results in increased expression of STAT4 mRNA (PMID 29067999)
- [Antigens, Bacterial co-treated with Ovalbumin] results in increased expression of STAT5A mRNA (PMID 29067999)
- [Antigens, Bacterial co-treated with Ovalbumin] results in increased expression of STING1 mRNA (PMID 29067999)
- [Antigens, Bacterial co-treated with Ovalbumin] results in increased expression of SYK mRNA (PMID 29067999)
- [Antigens, Bacterial co-treated with Ovalbumin] results in increased expression of TAGAP mRNA (PMID 29067999)
- [Antigens, Bacterial co-treated with Ovalbumin] results in increased expression of TAP1 mRNA (PMID 29067999)
- [Antigens, Bacterial co-treated with Ovalbumin] results in increased expression of TBK1 mRNA (PMID 29067999)
- [Antigens, Bacterial co-treated with Ovalbumin] results in increased expression of TBX21 mRNA (PMID 29067999)
- [Antigens, Bacterial co-treated with Ovalbumin] results in decreased expression of TGFB3 mRNA (PMID 29067999)
- [Antigens, Bacterial co-treated with Ovalbumin] results in increased expression of TGFBI mRNA (PMID 29067999)
- [Antigens, Bacterial co-treated with Ovalbumin] results in increased expression of TGFBR2 mRNA (PMID 29067999)
- [Antigens, Bacterial co-treated with Ovalbumin] results in increased expression of TIRAP mRNA (PMID 29067999)
- [Antigens, Bacterial co-treated with Ovalbumin] results in increased expression of TLR2 mRNA (PMID 29067999)
- [Antigens, Bacterial co-treated with Ovalbumin] results in increased expression of TNF mRNA (PMID 29067999)
- [Antigens, Bacterial co-treated with Ovalbumin] results in increased expression of TNFAIP3 mRNA (PMID 29067999)
- [Antigens, Bacterial co-treated with Ovalbumin] results in increased expression of TNFAIP6 mRNA (PMID 29067999)
- [Antigens, Bacterial co-treated with Ovalbumin] results in increased expression of TNFRSF11A mRNA (PMID 29067999)
- [Antigens, Bacterial co-treated with Ovalbumin] results in decreased expression of TNFRSF13B mRNA (PMID 29067999)
- [Antigens, Bacterial co-treated with Ovalbumin] results in increased expression of TNFRSF14 mRNA (PMID 29067999)
- [Antigens, Bacterial co-treated with Ovalbumin] results in increased expression of TNFRSF1B mRNA (PMID 29067999)
- [Antigens, Bacterial co-treated with Ovalbumin] results in increased expression of TNFRSF4 mRNA (PMID 29067999)
- [Antigens, Bacterial co-treated with Ovalbumin] results in increased expression of TNFRSF9 mRNA (PMID 29067999)
- [Antigens, Bacterial co-treated with Ovalbumin] results in decreased expression of TNFSF10 mRNA (PMID 29067999)
- [Antigens, Bacterial co-treated with Ovalbumin] results in decreased expression of TNFSF12 mRNA (PMID 29067999)
- [Antigens, Bacterial co-treated with Ovalbumin] results in increased expression of TNFSF14 mRNA (PMID 29067999)
- [Antigens, Bacterial co-treated with Ovalbumin] results in increased expression of TNFSF15 mRNA (PMID 29067999)
- [Antigens, Bacterial co-treated with Ovalbumin] results in increased expression of TRAF3 mRNA (PMID 29067999)
- [Antigens, Bacterial co-treated with Ovalbumin] results in decreased expression of TRAF5 mRNA (PMID 29067999)
- [Antigens, Bacterial co-treated with Ovalbumin] results in increased expression of TRAF6 mRNA (PMID 29067999)
- [Antigens, Bacterial co-treated with Ovalbumin] results in increased expression of TREM1 mRNA (PMID 29067999)
- [Antigens, Bacterial co-treated with Ovalbumin] results in increased expression of TSLP mRNA (PMID 29067999)
- [Antigens, Bacterial co-treated with Ovalbumin] results in increased expression of TYROBP mRNA (PMID 29067999)
- [Antigens, Bacterial co-treated with Ovalbumin] results in increased expression of VCAM1 mRNA (PMID 29067999)
- [Antigens, Bacterial co-treated with Ovalbumin] results in increased expression of XBP1 mRNA (PMID 29067999)
- [Antigens, Bacterial co-treated with Ovalbumin] results in decreased expression of XCR1 mRNA (PMID 29067999)

Effects on cell and tissue processes:
- [Antigens, Bacterial co-treated with Ovalbumin] results in increased positive regulation of eosinophil chemotaxis, in Lung (PMID 29067999)
- MYD88 gene mutant form inhibits the reaction [[Antigens, Bacterial co-treated with Ovalbumin] results in increased positive regulation of eosinophil chemotaxis], in Lung, Endothelial Cells (PMID 29067999)
- [Antigens, Bacterial co-treated with Ovalbumin] results in increased positive regulation of neutrophil chemotaxis, in Lung (PMID 29067999)
- MYD88 gene mutant form inhibits the reaction [[Antigens, Bacterial co-treated with Ovalbumin] results in increased positive regulation of neutrophil chemotaxis], in Lung, Antigen-Presenting Cells (PMID 29067999)
